Organism: Buchnera aphidicola subsp. Acyrthosiphon pisum (strain 5A)

Sub-pathway: D-glycero-alpha-D-manno-heptose 7-phosphate and D-glycero-beta-D-manno-heptose 7-phosphate from sedoheptulose 7-phosphate
Step 1 of 1: Phosphoheptose isomerase, gene gmhA (BUAP5A_245), UniProt B8D943, EC 5.3.1.28
  2 D-sedoheptulose 7-phosphate = D-glycero-alpha-D-manno-heptose 7-phosphate + D-glycero-beta-D-manno-heptose 7-phosphate [RHEA:27489]
  Cofactors: Zn(2+)
  Location: Cytoplasm
  Function: Catalyzes the isomerization of sedoheptulose 7-phosphate in D-glycero-D-manno-heptose 7-phosphate.
  Evidence for the pathway: by sequence model

Pathway: D-glycero-D-manno-heptose 7-phosphate biosynthesis (carbohydrate biosynthesis) in Buchnera aphidicola subsp. Acyrthosiphon pisum (strain 5A).
